tetraspanin-19
KEGG ortholog K17358
Symbol: TSPAN19

[Genes in model organisms]
Homo sapiens (human): TSPAN19
